Reaction: nafamostat + H2O = 6-Amidino-2-naphthol + 4-guanidinobenzoic acid
Mass and charge balanced.

The same reaction in each source database:
- SABIO-RK: H2O + Nafamostat = p-Guanidinobenzoic acid + 6-Amidino-2-naphthol

Names: carboxylesterase; arylesterase
EC numbers: 3.1.1.1 (carboxylesterase); 3.1.1.2 (arylesterase)
Source identifiers: SABIO-RK 12936
MetaNetX MNXR131612
